# PLCL2
Organism: Homo sapiens
Identifier: Q9UPR0
Protein name: Inactive phospholipase C-like protein 2

Regulation collected from pathway and interaction resources:
1. AR (Androgen receptor) regulates transcription of PLCL2 [HTRIdb; PMID 20610535]
2. FOXP3 (Forkhead box protein P3) regulates transcription of PLCL2 [HTRIdb; PMID 20554955]
3. RUNX1 (Runt-related transcription factor 1) regulates transcription of PLCL2 [HOCOMOCO, JASPAR, PAZAR, ReMap, DoRothEA confidence B; PMID 20019798]
4. Binding partners, no direction known: DSCAML1 [HPRD, SPIKE; PMID 12421765]; PPP1CA [HINT, HPRD, IntAct, Lit-BM-17, SPIKE; PMID 33961781, 15231748, 26186194, 16189514]

Intercellular roles and location: intracellular